A drug group

## Class
Hypolipidemic agent
DG01946  Hypolipidemic agent
DG01945  Bile acid sequestrant

Name of this drug group: Colestipol
KEGG drug group DG00359

## Members
C06925  Colestipol
D07771  Colestipol (INN)
D02113  Colestipol hydrochloride (USP)  <US>

## Comment
ATC code: C10AC02
